RPS29 (Homo sapiens): relations recorded in Comparative Toxicogenomics Database
Pathway Commons computed the links between genes from records about chemicals. Many just mean that two genes share a chemical or a treatment in the cited papers.

RPS29 has its expression controlled by ESR1 [PMID 20884965]; FGF2 [PMID 37664457].
RPS29 has its state changed by AQP7 [PMID 11972053, 32406909]; AQP9 [PMID 11972053, 19341753, 32406909]; AS3MT [PMID 28537708, 32406909]; CTSL [PMID 23968587, 32406909]; GSTO1 [PMID 16930657, 32406909]; OGA; PNP [PMID 12928150, 19248796, 32406909]; SLCO1B1 [PMID 16479312, 32406909].
RPS29 is affected by 17beta-estradiol [PMID 23019147]; Arsenic [PMID 32525701]; Arsenic Trioxide [PMID 25419056]; Delta(9)-tetrahydrocannabinol [PMID 32103029]; FR900359 [PMID 37730182]; Selenium [PMID 19244175]; aristolochic acid A [PMID 33212167]; arsenite(3-) [PMID 32406909]; atrazine [PMID 22378314]; benzo[a]pyrene [PMID 27901495]; bisphenol A [PMID 21786754, 30903817, 32145629, 33376534]; cisplatin [PMID 27392435]; clothianidin [PMID 31626844]; copper(II) sulfate [PMID 20599845]; deoxynivalenol [PMID 31863870]; dicrotophos [PMID 28302478]; enzyme inhibitor [PMID 23301498]; genistein [PMID 20884965]; ivermectin [PMID 32959892]; palbociclib [PMID 22869556]; propanal [PMID 26079696]; sodium arsenite [PMID 30528433]; sunitinib [PMID 31533062]; tris(2-butoxyethyl) phosphate [PMID 29024780].
RPS29 is in a complex with G3BP1.